Acid stress protein IbaG (ibaG, b3190, UniProt P0A9W6)

Organism: Escherichia coli K-12 MG1655
Specific function: Involved in cell resistance against acid stress.